Organism: Homo sapiens
Source: ICELLNET complex, subfamily

Members (30):
1. BGN, FGF1, FGF10, FGF16, FGF17, FGF18, FGF19, FGF2, FGF20, FGF21, FGF22, FGF23, FGF3, FGF4, FGF5, FGF6, FGF7, FGF8, FGF9, FGFR1, FGFR2, FGFR3, FGFR4, FGFRL1, HGF, IL1RAPL2, NCAM1, NRP1, SDC2, TGFBR3

Category: FGF family